Organism: Homo sapiens
Category: Metabolite Pathway / Drug Action

Description:
Tetracycline is a short-acting antibiotic that is semi-synthetically produced from chlortetracycline, a compound derived from Streptomyces aureofaciens. Tetracycline enters bacterial cells by passively diffusing through membrane porin channels. Once inside the cell, tetracycline reversibly binds to the 30S subunit just above the binding site for aminoacyl tRNA. At its primary binding site, interactions with the sugar phosphate backbone of residues in helices 31 and 34 via hydrogen bonds with oxygen atoms and hydroxyl groups on the hydrophilic side of the tetracycline help anchor the drug in position. Salt bridge interactions between the backbone of 16S rRNA and tetracycline are mediated by a magnesium ion in the binding site. Tetracycline prevents incoming aminoacyl tRNA from binding to the A site on the ribosome-RNA complex via steric hindrance. This causes inhibition of protein synthesis and hence bacterial cell growth.

Proteins:
Bacterial Ribosome (rplS, P0A7K6)

Metabolites:
Adenosine monophosphate; Adenosine triphosphate; Pyrophosphate; Tetracycline

Steps:
1. Adenosine triphosphate => Adenosine monophosphate + Pyrophosphate

Regulation:
Inhibition (-): Bacterial Ribosome (rplS) [Cytoplasm]; Tetracycline inhibits Bacterial Ribosome; Tetracycline [Cytoplasm]

Linked pathways:
Tetracycline inhibits Bacterial Ribosome

Pathway: Tetracycline Action Pathway (SMP0000294, PW000362)